Based on network pharmacology method to discovered the targets and therapeutic mechanism of Paederia scandens against nonalcoholic fatty liver disease in chicken
Based on network pharmacology method to discovered the targets and therapeutic mechanism of Paederia scandens against nonalcoholic fatty liver disease in chicken. Qiang Wu, et al. Poult Sci. 2021 Jan;100(1):55-63. PMC7772706, F3a

Intestinal infection was mainly distributed in the enteritis and NAFLD. (A) the Salmonella infection pathway; (B) Toll-like receptor signaling pathway; (C) apoptosis pathway. Abbreviation: NAFLD, nonalcoholic fatty liver disease.

Text mining of the figure suggests these Homo sapiens genes: SP1, PSG1, DAND5, S100A6, PODXL, IBSP, SLC25A27, EXOC5, CCL7, SP2, SPATA1, SKI, SF, SEC14L2, SEPSECS, RALA, ACTA1, ACTA2, ACTB, ACTC1, ACTG1, ACTG2, SERPINF2, S100A10, ENDOU, EXOSC6, AHNAK, AGFG1, RAB10, RAB11A, RAB11B, RAB12, RAB13, RAB14, RAB15, RAB17, RAB18, RAB19, RAB1A, RAB1B, RAB1C, RAB20, RAB21, RAB22A, RAB23, RAB24, RAB25, RAB26, RAB27A, RAB27B, RAB28, RAB2A, RAB2B, RAB30, RAB31, RAB32, RAB33A, RAB33B, RAB34, RAB35, RAB36, RAB37, RAB38, RAB39A, RAB39B, RAB3A, RAB3B, RAB3C, RAB3D, RAB40A, RAB40AL, RAB40B, RAB40C, RAB41, RAB42, RAB43, RAB44, RAB4A, RAB4B, RAB5A, RAB5B, RAB5C, RAB6A, RAB6B, RAB6C, RAB7A, RAB7B, RAB29, RAB8A, RAB8B, RAB9A, RAB9B, RABL2A, RABL2B, RABL3, IFT22, PIK3C3, STAG1, RILP, PRICKLE1, ALPL, TMUB1, PGRMC1, KIF23, RHOA, SNW1, PLEKHM2, INPP5K, SPHKAP, SEA, MST1R, SLC25A1, IGFALS, SOD1, AR, TP63, IS1, ROCK1, ROCK2, AHI1, WASF1, AKT1, RAC1, RAC2, RAC3, RHOG, CYTH2, PAK1, PAK2, PAK3, PAK4, PAK5, PAK6, PIK3CA, PIK3CB, PIK3CD, PIK3CG, PIK3R3, PIK3R4, PIK3R5, PIK3R6, PIK3R1, PIK3R2, WASL, HOXD13, SFTPD, SM2, SERPINE2, NT5C, NT5C3A, RIPK2, ARHGEF28, NEB, IKBKG, TIRAP, MYC, TLR1, TLR2, TLR3, TLR4, TLR5, TLR6, TLR7, TLR8, TLR9, TLR10, IL1B, IRF6, TAB1, TAB2, TAB3, LY96, TRAF6, CXCL8, EPHB2, MAPK1, MAPK3, MAFK, HNF4A, ACP5, CD40LG, TRAF2, TRRAP, TDRD7, SCYL1, GAPDH, GAPDHP44, CYCS, TANK, TRADD, AKT2, AKT3, TNFRSF1A, CASP7, FADD, STAG3, PI3, TNFSF10, MRTFA, KRAS, NLRP3, STS, PYCARD, NAIP, RALB, GDF1, RNH1, PPP1R13L, SHC3
